6-phospho-D-gluconate hydro-lyase (2-dehydro-3-deoxy-6-phospho-D-gluconate-forming)
KEGG reaction R02036

Equation
6-Phospho-D-gluconate <=> 2-Dehydro-3-deoxy-6-phospho-D-gluconate + H2O

Compounds
* H2O (C00001, H2O)
* 6-Phospho-D-gluconate (C00345, C6H13O10P)
* 2-Dehydro-3-deoxy-6-phospho-D-gluconate (C04442, C6H11O9P)

Substrate-product pairs
* 6-Phospho-D-gluconate / 2-Dehydro-3-deoxy-6-phospho-D-gluconate (RC00543)

Pathways
* Pentose phosphate pathway (map00030)
* Metabolic pathways (map01100)
* Microbial metabolism in diverse environments (map01120)
* Carbon metabolism (map01200)

Modules
* Entner-Doudoroff pathway, glucose-6P => glyceraldehyde-3P + pyruvate (M00008)

Enzymes
* phosphogluconate dehydratase (EC 4.2.1.12)

Orthologs
* phosphogluconate dehydratase (edd, K01690): E. coli edd

Cross-references
* RHEA: 17280
